Pathway figure: Antioxidant protection and metabolic actions of polyphenol supplementation
Paper: Efficacy of Polyphenols in the Management of Dyslipidemia: A Focus on Clinical Studies. Francis Feldman, et al. Nutrients. 2021 Feb;13(2):672. PMC7922034, Figure 6

Caption: Antioxidant protection and metabolic actions of polyphenol supplementation. Polyphenols (PLPs) may protect against oxidative stress (OxS) through either direct or indirect antioxidant mechanisms. In the former, PLPs can scavenge and neutralize ROS before the occurrence of oxidative damages to lipids, proteins and DNA. Moreover, PLPs have also the capacity to promote protection by regenerating additional exogenous antioxidants such as tocopherol and ascorbic acid. Solubilization and transport of PLPs by lipoproteins such as chylomicron or high-density lipoprotein/low-density lipoprotein particles may specifically prevent OxS derived from dyslipidemia (DLP) and cardiometabolic complications, notably atherosclerosis. Indirectly, PLPs stimulate endogenous antioxidants, including the regulatory KEAP-ARE-NRF2 pathway, in order to enhance the synthesis of phase 2 cytoprotective enzymes (e.g., γ-glutamylcysteine synthetase, glutathione peroxidase, glutathione reductase, glutathione S-transferase, NAD(P)H:quinone oxidoreductase 1, thioredoxin, thioredoxin reductase, catalase and superoxide dismutase). Furthermore, PLPs can stimulate the AMPK/SIRT1/PGC-1α pathway for prevention of mitochondrial dysfunction. AMPK, AMP-activated protein kinase; ARE, Antioxidant response element, KEAP, Kelch-like ECH-associated protein; NR-F2, nuclear factor erythroid-derived 2-like 2; PGC1-α, peroxisome proliferator-activated receptor gamma coactivator 1-alpha; ROS, reactive oxygen species; SIRT1, sirtuin 1.
